Slc4a7 (MGI:MGI:2443878)
GO-CAM causal activity model. Organism: Mus musculus.

Annotated activities:
- Slc4a7 acts causally upstream of or within camera-type eye photoreceptor cell differentiation [mutant phenotype: PMID 12808454]
- Slc4a7 acts causally upstream of or within visual perception [mutant phenotype: PMID 12808454]
- Slc4a7 acts causally upstream of or within retina vasculature morphogenesis in camera-type eye [mutant phenotype: PMID 12808454]
- Slc4a7 acts causally upstream of or within retinal cell programmed cell death [mutant phenotype: PMID 12808454]
- Slc4a7 acts causally upstream of or within auditory receptor cell development [mutant phenotype: PMID 12808454]
- Slc4a7 acts causally upstream of or within cochlear nucleus development [mutant phenotype: PMID 12808454]
Other statements:
- Slc4a7 (located in apical plasma membrane) [direct assay: PMID 21705333]
- Slc4a7 (located in plasma membrane) [direct assay: PMID 23500099]